STRING analysis of protein–protein interactions
Synergistic combination of doxorubicin with hydralazine, and disulfiram against MCF-7 breast cancer cell line. Zainab Lafi, et al. PLoS One. 2023;18(9):e0291981. PMC10538757, F2

(A) Interaction between proteins involved in drug resistance STAT3, NOTCH, DNMT, (B) Illustration of combination of HDACi and DNMTi pathway, (C) combination of HDACi and DNMTi and the effect of cell apoptosis proteins, (D) interactions of DNMTi and proteins ivoved in cell cycle, (E) Effect of ALDH enzymes on P53 proteins, (F) Interactions between ALDH and glutathione (GSH), (G) Interactions between ALDH, ABCC1 and p53 proteins, (H) Signalling pathway showed interaction of DNMT, ALDH, P53, TOP2A, ABCB1. STAT3, NOCH1. (thickness of edges indicate confidence).

Candidate Homo sapiens genes, from OCR of the figure and alias matching: NOTCH1, DNMT1, ABCB1, STAT3, REL, MAL, BAD, USP2, ABAT, RBM22, SYF2, PRPF19, TP53, AQR
